# Monoamine oxidase B inhibitor
KEGG drug group DG01512

[Class]
Neuropsychiatric agent
DG01568  MAO inhibitor

[Members]
Selegiline
D03731  Selegiline (USAN/INN)  <US>
D00785  Selegiline hydrochloride (JAN/USP)  <JP/US>
Rasagiline
D08469  Rasagiline (USAN/INN)
D02562  Rasagiline mesylate (USAN); Rasagiline mesilate (JAN)  <JP/US>
D10829  Rasagiline tartrate
Safinamide
D10158  Safinamide (USAN/INN)
D10191  Safinamide mesylate (USAN); Safinamide mesilate (JAN)  <JP/US>
Lazabemide
D04681  Lazabemide (USAN/INN)
D01097  Lazabemide hydrochloride (JAN/USAN)
D03733  Mofegiline hydrochloride (USAN)
D05033  Milacemide hydrochloride (USAN)

[Comment]
ATC code: N04BD
